Organism: Danio rerio

Transport
Riboflavin: Extracellular Matrix => Cytoplasm (Diffusion); transporter in Cell Membrane

Enzyme or complex: Riboflavin transporter (Solute carrier family 52 member 2, slc52a2, UniProt F1QAE4)